Possible Homo sapiens genes, matched automatically to the figure's text: ZMIZ1, XIAP, SMAD4, YEATS4, CDKN1A, GLI1, UBE2V1, TRIO, CHEK1, DDIT3, TNF, TEF, POMC, GAS1, FOS, PRKDC, POLR3B, HDAC3, YY2, SOD2, VEGFA, POLR3D, MAP3K7, HOXB7, MAPK11, RB1, ADCY2, NRP2, SERINC3, MYC, JUN, MAX, HRAS, FGF2, BRAF, FAS, RAF1, UGT1A10, GRB2, FGFR2, CDKL5, ACIN1, RXRA, RABAC1, LCK, SUMO1, AKR1C3, FYN, RAB3A, SRC, GRIN1, ZSCAN12, CHN1, ERBB2, TF, CTNNB1, P2RY2, PPM1F, BSN, IRS1, KDR, PIK3C3

Caption: A total of 60 validated genes were analyzed for any reported association with genes belonging to apoptosis signaling and/or cell cycle and proliferation networks in Ingenuity Pathway Analysis. Only those genes that were directly associated with our gene(s) of interest were retained in the network shown. For the sake of simplicity the resulting network was additionally trimmed to represent relationships with validated genes.
Paper: Identification of predictive markers of cytarabine response in AML by integrative analysis of gene-expression profiles with multiple phenotypes. Jatinder K Lamba, et al. Pharmacogenomics. ;12(3):327-339. PMC3139433, F4
Pathway figure: Identification of predictive markers of cytarabine response in AML by integrative analysis of gene-expression profiles with multiple phenotypes
